Bovine viral diarrhea virus 1 serine protease NS3
KEGG ortholog K26798
Symbol: NS3
EC: 3.4.21.113, 3.6.1.15, 5.6.2.6

## Functional classification
* KEGG Orthology (KO) > Brite Hierarchies > Protein families: metabolism > Peptidases and inhibitors
* KEGG Orthology (KO) > Brite Hierarchies > Viral protein families > Viral proteins
* Enzymes > 3. Hydrolases > 3.4  Acting on peptide bonds (peptidases) > 3.4.21  Serine endopeptidases > 3.4.21.113  pestivirus NS3 polyprotein peptidase
* Enzymes > 3. Hydrolases > 3.6  Acting on acid anhydrides > 3.6.1  In phosphorus-containing anhydrides > 3.6.1.15  nucleoside-triphosphate phosphatase
* Enzymes > 5. Isomerases > 5.6  Isomerases altering macromolecular conformation > 5.6.2  Enzymes altering nucleic acid conformation > 5.6.2.6  RNA 3'-5' helicase
* Peptidases and inhibitors > Serine peptidases > Family S31
* Viral proteins > +ssRNA viruses > Bovine viral diarrhea virus

## Cross-references
* GO: 0034458

## References
* Xu J et al. Bovine viral diarrhea virus NS3 serine proteinase: polyprotein cleavage sites, cofactor requirements, and molecular model of an enzyme essential for pestivirus replication. J Virol 71:5312-22 (1997) PMID:9188600
